Relations of Homo sapiens TMTC2 in Comparative Toxicogenomics Database, through Pathway Commons
Gene-to-gene relations here were derived automatically, often by joining two papers through a shared chemical. They need not mean that one gene acts on the other.

TMTC2 has its expression controlled by NOG [PMID 27188386].
TMTC2 is affected by 17beta-hydroxy-5alpha-androstan-3-one [PMID 29581250]; 2,3,7,8-tetrachlorodibenzodioxine [PMID 22903824, 28922406]; 3-methylcholanthrene [PMID 20348232]; Arsenic Trioxide [PMID 26705709]; Enterolactone [PMID 19167446]; N(alpha)-methyl-L-tryptophan [PMID 31054353]; Resveratrol [PMID 19167446]; aflatoxin B1 [PMID 27153756]; aristolochic acid A [PMID 33212167]; atrazine [PMID 22378314]; benzo[a]pyrene [PMID 19770486, 20106945, 21632981, 21715664, 22316170, 30157460]; benzo[e]pyrene [PMID 30157460]; bisphenol A [PMID 28505145, 29275510, 31601247]; cadmium dichloride [PMID 25596134]; calcitriol [PMID 16002434]; cidofovir anhydrous [PMID 25596134]; cisplatin [PMID 21603599, 25270620, 25596134, 27392435]; coumestrol [PMID 19167446]; cyclosporin A [PMID 20106945, 25596134]; dioxygen [PMID 25596134]; dorsomorphin [PMID 27188386]; doxorubicin [PMID 29803840]; entinostat [PMID 26272509, 27188386]; formaldehyde [PMID 23649840]; fulvestrant [PMID 31601247].
TMTC2 is affected by hydrogen peroxide [PMID 18951874]; ifosfamide [PMID 25596134]; lead(0) [PMID 19921347]; methapyrilene [PMID 30157460]; methyl methanesulfonate [PMID 23649840]; methylmercury chloride [PMID 28001369]; paracetamol [PMID 29067470, 33387578]; silicon dioxide [PMID 25895662]; sodium arsenite [PMID 28589171, 34032870]; sunitinib [PMID 31533062]; trichostatin A [PMID 24935251, 26272509, 27188386]; valproic acid [PMID 24935251, 28001369]; zoledronic acid [PMID 20977926].
TMTC2 is in a complex with AHR.